SHC2 (SHC (Src homology 2 domain containing) transforming protein 2)
Signalling relations curated in SPIKE. Organism: Homo sapiens.

- Interacts with: ERBB2 [PMID 16273093]; EGFR [PMID 16273093]